Chemistry and Pharmacological Actions of Delphinidin, a Dietary Purple Pigment in Anthocyanidin and Anthocyanin Forms
Chemistry and Pharmacological Actions of Delphinidin, a Dietary Purple Pigment in Anthocyanidin and Anthocyanin Forms. Asif Husain, et al. Front Nutr. 2022;9:746881. PMC8969030, F2

Biosynthetic pathway of delphinidin. ANS, anthocyanidin synthase; CHS, chalcone synthase; CHI, chalcone isomerase; F3H, flavanone 3-hydroxylase; F3′H, flavonoid-3′5′-hydroxylase; F3′5′H, flavonoid-3′,5′-hydroxylase; DFR, dihydroflavonol-4-reductase; UF3GT, UDP-Glc flavonoid 3-O-glucosyl transferase.
